CDP-1,2-diisohexadecanoylglycerol (cpd15688) in ModelSEED biochemistry

formula C44H79N3O15P2, charge -2, mass 951.0

Formed in:
- CTP + 1,2-diisohexadecanoyl-sn-glycerol 3-phosphate <=> PPi + CDP-1,2-diisohexadecanoylglycerol (rxn10225, EC 2.7.7.41)
Consumed in:
- L-Serine + CDP-1,2-diisohexadecanoylglycerol <=> CMP + 2 H+ + Diisohexadecanoylphosphatidylserine (rxn10231, EC 2.7.8.8)
- Glycerol-3-phosphate + CDP-1,2-diisohexadecanoylglycerol <=> CMP + Diisohexadecanoylphosphatidylglycerophosphate (rxn10264, EC 2.7.8.5)